Pathway figure: Triple-defense signaling map: natural compounds targeting inflammation, fibrosis, and oxidative stress in renal protection
Paper: Gut microbiota-liver-kidney axis in diabetic kidney disease: mechanistic insights into amino acid metabolism and nutritional intervention strategies targeting natural bioactive compounds. Li-ya Sun, et al. Front Nutr. 2026 Apr 28;13(NA). PMC13160872, F7
Candidate Homo sapiens genes, from OCR of the figure and alias matching: TGFBI, NLRP3, MTOR, TNF

Caption: Triple-defense signaling map: natural compounds targeting inflammation, fibrosis, and oxidative stress in renal protection. This detailed cellular mechanism diagram depicts how bioactive natural compounds and their gut-derived metabolites simultaneously modulate three key pathological pathways in renal tubular cells and podocytes. Extracellular inputs: natural compounds including polysaccharides (GLP), curcumin, berberine, SCFAs (butyrate), and ginsenosides enter renal cells or engage membrane receptors. Intracellular triple defense mechanisms: anti-fibrosis (left): inhibition of TGF-β1/Smad signaling reduces collagen deposition and α-smooth muscle actin (α-SMA) expression, attenuating renal scarring. Anti-inflammation (center): blockade of NF-κB nuclear translocation and NLRP3 inflammasome assembly diminishes IL-1β and TNF-α production. Anti-oxidation (right): Nrf2 nuclear translocation and antioxidant response element (ARE) binding upregulate heme oxygenase-1 (HO-1) and superoxide dismutase (SOD), enhancing reactive oxygen species (ROS) scavenging capacity. Central regulatory hub: AMP-activated protein kinase (AMPK) activation suppresses mTOR signaling, thereby inducing autophagy and promoting cellular quality control. Visual annotation (top left corner): a small intestine icon with arrow indicates that these protective compounds originate from gut microbial metabolism, reinforcing the gut-kidney axis concept. T-bars represent inhibition; arrows indicate activation. TGF-β1, transforming growth factor-β1; α-SMA, α-smooth muscle actin; NF-κB, nuclear factor kappa B; NLRP3, NOD-like receptor protein 3; IL-1β, interleukin-1β; TNF-α, tumor necrosis factor-α; Nrf2, nuclear factor erythroid 2-related factor 2; ARE, antioxidant response element; HO-1, heme oxygenase-1; SOD, superoxide dismutase; ROS, reactive oxygen species; AMPK, AMP-activated protein kinase; mTOR, mechanistic target of rapamycin
